Possible Homo sapiens genes, matched automatically to the figure's text: CCR4, CCR5, TLR2, TLR3, TLR7, TLR4, CXCR4, IRS1, RALA, SMAD2, SMAD3, RGS2, RGS4, GIT1, GRK2, APC, GRB2, AKT1, SRC, MDM2, PAWR, KCNJ3

Caption: GRK2 interactome involved in cell migration. Schematic representation of signalling molecules/pathways relevant for migration that have been shown to functionally interact with GRK2 (Pathway Studio 6.0, ResNet MedScan Database, Ariadne Genomics). GRK2 interacts with diverse receptors, molecular switches, structural proteins, scaffolding molecules and kinases related to cell motility and chemotaxis. The overall effect on cell migration of the different interactions of GRK2 with its partners will be dependent on the cell type and the signalling context. See text for details. GRK, G protein-coupled receptor kinase.
Paper: The complex G protein-coupled receptor kinase 2 (GRK2) interactome unveils new physiopathological targets. Petronila Penela, et al. Br J Pharmacol. 2010 Jun;160(4):821-832. PMC2935989, F2
Pathway figure: GRK2 interactome involved in cell migration
